# yqeF, short chain acyltransferase (Escherichia coli K-12)

Lipid-related gene in the LIPID MAPS Proteome Database (LMP007753). Gene ID 947324. UniProt Q46939.

Synonyms: ECK2842; JW5453
Summary: yqeF encodes a predicted acetyl-CoA acetyltransferase . yqeF is induced during a second phase of growth on mucus when genes for anaerobic respiration, ethanolamine and fucose degradation, and the TCA cycle are induced . yqeF was shown to be upregulated in glucose-limited chemostat cultures . [More information is available at EcoCyc: G7464].
Catalytic Activity: 2 acetyl-CoA = CoA + acetoacetyl-CoA. {ECO:0000255 PROSITE-ProRule:PRU10020}.
Similarity: Belongs to the thiolase family. {ECO:0000305}.
Subcellular Location: Cytoplasm {ECO:0000305}.
KEGG pathways: Benzoate degradation; Biosynthesis of secondary metabolites; Butanoate metabolism; Carbon metabolism; Fatty acid degradation; Fatty acid metabolism; Glyoxylate and dicarboxylate metabolism; Lysine degradation; Metabolic pathways; Microbial metabolism in diverse environments; Propanoate metabolism; Pyruvate metabolism; Terpenoid backbone biosynthesis; Tryptophan metabolism; Two-component system; Valine, leucine and isoleucine degradation
GO function: acetyl-CoA C-acetyltransferase activity (IEA); acetyl-CoA C-acyltransferase activity (IMP)
GO process: 1-butanol biosynthetic process (IMP)
GO component: cytoplasm (IEA)
Domains: Thiolase; Thiolase, C-terminal; Thiolase, N-terminal; Thiolase, active site; Thiolase, acyl-enzyme intermediate active site; Thiolase, conserved site; Thiolase-like; Thiolase-like, subgroup